Patched homolog (gene PTCH1, UniProt Q1MW23, BMDBP01415)

Organism: Bos taurus
Type: enzyme
General function: Involved in hedgehog receptor activity

Associated metabolites:
Heparin